# PA28 complex

Organism: Bos taurus
Source: CORUM
Purification: ion exchange chromatography
Reference: PMID 7989312

PA28 is a regulatory complex of the 20S proteasome. It acts as proteasome activator and stimulates cleavage after basic, acidic, and most hydrophobic residues in many peptides.

Subunits (2):
- PSME1 (proteasome activator subunit 1): Proteasome
- PSME2 (proteasome activator subunit 2): Proteasome activator complex subunit 2

Synonyms: 11S REG
Functions: proteasome-mediated ubiquitin-dependent protein catabolic process; protein binding; peptidase activator activity; cytoplasm
